Equation: hydroquinone + O2 = (2E,4Z)-4-hydroxy-6-oxohexa-2,4-dienoate + H(+)
Left side:
- hydroquinone: CHEBI:17594; formula C6H6O2, charge 0; SMILES Oc1ccc(O)cc1
- O2 [dioxygen]: CHEBI:15379; formula O2, charge 0; SMILES O=O
Right side:
- (2E,4Z)-4-hydroxy-6-oxohexa-2,4-dienoate: CHEBI:66947; formula C6H5O4, charge -1; SMILES O=C/C=C(O)/C=C/C(=O)[O-]
- H(+) [hydron]: CHEBI:15378; formula H, charge 1; SMILES [H+]
Reaction SMILES (left to right): OC1=CC=C(O)C=C1.O=O>>O=C/C=C(O)/C=C/C(=O)[O-].[H+]
Status: approved, chemically balanced.

Enzymes curated in Swiss-Prot (1 proteins, 1 organisms):
- Sphingobium indicum (strain DSM 16413 / CCM 7287 / MTCC 6362 / UT26 / NBRC 101211 / UT26S) (Sphingobium japonicum): linE (Q9WXE6; experimental; PMID:10542173)

Literature: PMID:10542173, PMID:9515900, PMID:20466541, PMID:18502867

Enzyme classification: EC 1.13.11.66, hydroquinone 1,2-dioxygenase
Cross-references: MetaCyc RXN-8740; KEGG R05246
Rhea entry RHEA:34163.
